Pathway figure: Redundant miRNA mechanisms regulating proliferation and survival pathways in cancer
Paper: Functional microRNAs in Alzheimer’s disease and cancer: differential regulation of common mechanisms and pathways. Kelly N. Holohan, et al. Front Genet. 2012;3:323. PMC3547332, F6
Text mining of the figure suggests these Homo sapiens genes: E2F3, FOXO1, BCL2

Caption: Redundant miRNA mechanisms regulating proliferation and survival pathways in cancer. Expression of transcription factors, BCL-2 family genes and inhibitors, and cell cycle regulatory molecules is redundantly regulated by miRNAs in cancer, prompting speculation about possible regulatory roles of these miRNAs in a similar pathway in AD.
